MNXR123600: cis,cis-delta9,27-3-oxo-C46:2-[acyl-carrier protein] reductase

Reaction: a cis,cis-delta9,27-3-hydroxyC46:2-[acp] (MNXM11061) + NADP(+) (MNXM5) = a cis,cis-delta9,27-3-oxo-C46:2-[acp] (MNXM11062) + H(+) (MNXM1) + NADPH (MNXM738702)
Mass and charge balanced.
Compounds:
- a cis,cis-delta9,27-3-hydroxyC46:2-[acp] (MNXM11061; metacycM:cis-cis-D9-27-3-hydroxyC46-2-ACPs), C60H111N3O10PS*2, charge -1, SMILES [*]N[C@@H](COP(=O)([O-])OCC(C)(C)[C@@H](O)C(=O)NCCC(=O)NCCSC(=O)C[C@H](O)CCCCC/C=C\CCCCCCCCCCCCCCCC/C=C\CCCCCCCCCCCCCCCCCC)C([*])=O
- NADP(+) (MNXM5; chebi:58349), C21H25N7O17P3, charge -3, SMILES NC(=O)C1=CC=C[N+]([C@@H]2O[C@H](COP(=O)([O-])OP(=O)([O-])OC[C@H]3O[C@@H](N4C=NC5=C4N=CN=C5N)[C@H](OP(=O)([O-])[O-])[C@@H]3O)[C@@H](O)[C@H]2O)=C1
- a cis,cis-delta9,27-3-oxo-C46:2-[acp] (MNXM11062; metacycM:cis-cis-D9-27-3-oxo-C46-2-ACPs), C60H109N3O10PS*2, charge -1, SMILES [*]N[C@@H](COP(=O)([O-])OCC(C)(C)[C@@H](O)C(=O)NCCC(=O)NCCSC(=O)CC(=O)CCCCC/C=C\CCCCCCCCCCCCCCCC/C=C\CCCCCCCCCCCCCCCCCC)C([*])=O
- H(+) (MNXM1; mnx:PROTON), H, charge 1, SMILES [H+]
- NADPH (MNXM738702; chebi:57783), C21H26N7O17P3, charge -4, SMILES NC(=O)C1=CN([C@@H]2O[C@H](COP(=O)([O-])OP(=O)([O-])OC[C@H]3O[C@@H](N4C=NC5=C4N=CN=C5N)[C@H](OP(=O)([O-])[O-])[C@@H]3O)[C@@H](O)[C@H]2O)C=CC1
EC numbers: 1.1.1.100 (3-oxoacyl-[acyl-carrier-protein] reductase); 1.1.1.M9

The same reaction in each source database:
- MetaCyc RXN1G-613 (cis,cis-delta9,27-3-oxo-C46:2-[acyl-carrier protein] reductase): a cis,cis-delta9,27-3-hydroxyC46:2-[acp] + NADP+ <= a cis,cis-delta9,27-3-oxo-C46:2-[acp] + NADPH + H+
- ModelSEED rxn26685 (cis,cis-delta9,27-3-oxo-C46:2-[acyl-carrier protein] reductase; RXN1G-613.c): NADPH + H+ + a cis,cis-delta9,27-3-oxo-C46:2-[acp] = NADP + a cis,cis-delta9,27-3-hydroxyC46:2-[acp]
- ModelSEED rxn38637 (cis,cis-delta9,27-3-oxo-C46:2-[acyl-carrier protein] reductase; RXN1G-613.d): NADPH + H+ + a cis,cis-delta9,27-3-oxo-C46:2-[acp] = NADP + a cis,cis-delta9,27-3-hydroxyC46:2-[acp]
- ModelSEED rxn38638 (cis,cis-delta9,27-3-oxo-C46:2-[acyl-carrier protein] reductase; RXN1G-613.m): NADPH + H+ + a cis,cis-delta9,27-3-oxo-C46:2-[acp] = NADP + a cis,cis-delta9,27-3-hydroxyC46:2-[acp]
- ModelSEED rxn38639 (cis,cis-delta9,27-3-oxo-C46:2-[acyl-carrier protein] reductase; RXN1G-613.n): NADPH + H+ + a cis,cis-delta9,27-3-oxo-C46:2-[acp] = NADP + a cis,cis-delta9,27-3-hydroxyC46:2-[acp]
